Relations of Homo sapiens DLX3 in Comparative Toxicogenomics Database, through Pathway Commons
This database curates links between chemicals and genes. Its gene-to-gene pairs are inferred by rule, often only because both genes are linked to the same chemical, so the cited papers may not show a direct effect.

DLX3 has its expression controlled by NOG [PMID 27188386]; TGFB1 [PMID 30165855].
DLX3 is affected by 17beta-estradiol [PMID 30165855]; 2,3,7,8-tetrachlorodibenzodioxine [PMID 23152189, 24058054]; Arsenic [PMID 32525701]; Arsenic Trioxide [PMID 20458559]; CGP 52608 [PMID 28238834]; Lactic Acid [PMID 30851411]; Resveratrol [PMID 23557933]; S-(1,2-dichlorovinyl)-L-cysteine [PMID 35811015]; benzo[a]pyrene [PMID 27901495, 30157460]; butanal [PMID 26079696]; cyclosporin A [PMID 27989131]; dorsomorphin [PMID 27188386]; lipopolysaccharide [PMID 35811015]; mercury dibromide [PMID 26272509, 27188386]; methylisothiazolinone [PMID 31629900]; p-chloromercuribenzoic acid [PMID 26272509, 27188386]; panobinostat [PMID 26272509, 27188386]; paracetamol [PMID 22230336]; phenylmercury acetate [PMID 26272509, 27188386]; sodium arsenite [PMID 34032870]; sulforaphane [PMID 31838189]; trichostatin A [PMID 24935251, 26272509, 27188386]; valproic acid [PMID 23179753, 24383497, 25979313, 26272509, 27188386]; vorinostat [PMID 27188386].
DLX3 is in a complex with RORA.